Pathway figure: Assembling a protective shield
Paper: Assembling a protective shield. Roger A Greenberg. Nat Cell Biol. 2018 Aug;20(8):862-863. PMC6407861, F1
Automatic matches of the figure's words to Homo sapiens gene names (unchecked): RIF1, SHLD1, SHLD3, ME2, BRCA1, SHLD2

Caption: The drawing represents a composite model derived from references–, although further studies will be necessary to fully understand the architecture of the Shieldin complex. The Shieldin complex links 53BP1–Rif1 recognition of nucleosomes flanking DSBs to single stranded DNA at the break site. Shieldin may limit end resection by preventing the action of nucleases that resect DNA with a 5’ to 3′ polarity. Additionally, Shieldin is required for localization of the CST complex, which interacts with DNA Polα -primase and could counteract end resecting nucleases by fill-in DNA synthesis on the resected 3′ end of single stranded DNA at break sites. This 53BP1–Rif1–Shieldin–CST pathway is necessary to promote NHEJ during class switch recombination at immunoglobulin loci and following PARP inhibitor treatment of BRCA1 mutant cells. Ub, ubiquitin on lysine 15 of histone H2A; Me2, dimethylation on lysine 20 of histone H4.
